Reaction: 2,6-Dichloroindophenol + Androst-4-ene-3,17-dione <-> Reduced 2,6-dichlorophenolindophenol + 1,4-Androstdiene-3,17-dione (SABIO-RK)

Rhodococcus erythropolis: 3-oxosteroid 1-dehydrogenase (EC 1.3.99.4), kstD1 (Q9RA02). Source: 3-Keto-5alpha-steroid Delta(1)-dehydrogenase from Rhodococcus erythropolis SQ1 and its orthologue in Mycobacterium tuberculosis H37Rv are highly specific enzymes that function in cholesterol catabolism (PMID 18031290).
  2,6-Dichloroindophenol + Androst-4-ene-3,17-dione => 1,4-Androstdiene-3,17-dione + Reduced 2,6-dichlorophenolindophenol; cofactor FAD; rate law Michaelis-Menten; recombinant; pH 7.4, 30 °C; Km(Androst-4-ene-3,17-dione) 0.000104 ± 5e-06 M, concentration(2,6-Dichloroindophenol) 8e-05 M